Pathway figure: Illustration of SIRT1 signaling pathway in bone remodeling (; ; ; ; ; ; )
Paper: The Roles of Epigenetics Regulation in Bone Metabolism and Osteoporosis. Fei Xu, et al. Front Cell Dev Biol. 2020;8:619301. PMC7868402, F4
Text mining of the figure suggests these Homo sapiens genes: SOX2, SIRT1, RUNX2

Caption: Illustration of SIRT1 signaling pathway in bone remodeling (; ; ; ; ; ; ). SIRT1 participates in intracellular energy metabolism through AMPK signaling pathway, and regulates bone metabolism in an AMPK-dependent manner. SIRT1 can promote the differentiation of MSCs into osteoblasts by directly deacetylating SOX2. SIRT1 can deacetylate β-catenin and promote β-catenin to accumulate in the nucleus, thus further activating Wnt pathway to promote Osteogenesis differentiation. SIRT1 can activate the transcription factor RUNX2 and promote the differentiation of MSCs into osteoblasts. Activation of SIRT1 can significantly increase the expression level of BMP-2 and BMP-7 to promote bone repair. SIRT1 inhibits NF-κB degradation, downregulates NF-κB signaling and inhibits bone resorption. Activation of SIRT1 can significantly inhibit the activity of MAPK signaling pathway by inhibiting the expression of prostaglandin, promote the expression of OPG and inhibit osteoclast generation and bone resorption ().
